Genome analyses reveal enzymes in the proposed pathway for dADG synthesis
Deoxyinosine and 7-Deaza-2-Deoxyguanosine as Carriers of Genetic Information in the DNA of Campylobacter Viruses. Clay S. Crippen, et al. J Virol. 2019 Dec 1;93(23):e01111-19. PMC6854489, F8

Genome analyses reveal enzymes in the proposed pathway for dADG synthesis. (A) Proposed pathway for the synthesis of dADG in firehammerviruses. dNMP, deoxynucleoside monophosphate; dNDP, deoxynucleoside diphosphate. (B) Genome maps of sequenced firehammerviruses with proposed genes encoding enzymes associated with dADG synthesis.
